Vitamin K-dependent gamma-carboxylase (gene GGCX, UniProt P38435, HMDBP01691, locus 2p12); also called Gamma-glutamyl carboxylase, Peptidyl-glutamate 4-carboxylase, Vitamin K gamma glutamyl carboxylase

Organism: Homo sapiens
EC: 4.1.1.90
Location: Endoplasmic reticulum membrane; Multi-pass membrane protein
General function: Involved in gamma-glutamyl carboxylase activity
Specific function: Mediates the vitamin K-dependent carboxylation of glutamate residues to calcium-binding gamma-carboxyglutamate (Gla) residues with the concomitant conversion of the reduced hydroquinone form of vitamin K to vitamin K epoxide.
Domains: VKG_Carbox (PF05090)

Reactions
[Peptidyl]-4-carboxyglutamate + Vitamin K1 2,3-epoxide + Water = [peptidyl]-glutamate + CO(2) + Oxygen + Phylloquinol (experimental data)
reaction R05144 (experimental data)
2,3-Epoxymenaquinone + Gla protein + Water = Menaquinol + Gla protein precursor + Carbon dioxide + Oxygen (experimental data; R09991)

Associated metabolites
Vitamin K1 2,3-epoxide; Calcium; Menadione (PMID 7657295, 16102054, 12083499); L-Glutamic acid (PMID 17327402, 17112295); Phylloquinol; Vitamin K1 (PMID 8473318, 105006, 7638250, 16929463, 6380538, 11752352); Anisindione (PMID 17139284, 17016423, 11752352); Water; Oxygen; Carbon dioxide; 2,3-Epoxymenaquinone; Menaquinol; 2,3-Epoxyphylloquinone

Pathways
Acenocoumarol Action Pathway (SMP00269); Alteplase Action Pathway (SMP00280); Aminocaproic Acid Action Pathway (SMP00286); Anistreplase Action Pathway (SMP00281); Aprotinin Action Pathway (SMP00288); Ardeparin Action Pathway (SMP00275); Argatroban Action Pathway (SMP00276); Bivalirudin Action Pathway (SMP00277); Coagulation (SMP00586); Dicoumarol Action Pathway (SMP00656); Dicumarol Action Pathway (SMP00270); Enoxaparin Action Pathway (SMP00272); Fondaparinux Action Pathway (SMP00273); Heparin Action Pathway (SMP00274); Lepirudin Action Pathway (SMP00278); Phenindione Action Pathway (SMP00655); Phenprocoumon Action Pathway (SMP00271); Reteplase Action Pathway (SMP00285); Streptokinase Action Pathway (SMP00282); Tenecteplase Action Pathway (SMP00283); Tranexamic Acid Action Pathway (SMP00287); Ubiquinone and other terpenoid-quinone biosynthesis (map00130); Urokinase Action Pathway (SMP00284); Vitamin K Metabolism (SMP00464); Warfarin Action Pathway (SMP00268); Ximelagatran Action Pathway (SMP00279)

Gene Ontology
Biological process: response to vitamin K; peptidyl-glutamic acid carboxylation; embryo development; blood coagulation; post-translational protein modification
Cellular component: integral to membrane; endoplasmic reticulum membrane
Function: gamma-glutamyl carboxylase activity; carbon-carbon lyase activity; lyase activity; catalytic activity; carboxy-lyase activity
Molecular function: gamma-glutamyl carboxylase activity
Process: metabolic process; peptidyl-glutamic acid carboxylation; peptidyl-glutamic acid modification; peptidyl-amino acid modification; protein modification process; macromolecule modification; macromolecule metabolic process

References
PMID 19159218, PMID 15815621, PMID 15489334, PMID 19413330, PMID 1749935, PMID 9166845, PMID 10910912, PMID 11570873, PMID 12963724, PMID 16011462, PMID 17073445, PMID 9845520, PMID 11071668, PMID 10934213, PMID 15287948, PMID 17110937